MTA3 (Homo sapiens): relations recorded in Comparative Toxicogenomics Database
This database curates links between chemicals and genes. Its gene-to-gene pairs are inferred by rule, often only because both genes are linked to the same chemical, so the cited papers may not show a direct effect.

MTA3 has its expression controlled by FGF2 [PMID 37664457]; NOG [PMID 27188386].
MTA3 is affected by 17beta-estradiol [PMID 15955695]; Aflatoxin B2 alpha [PMID 30157460]; Arsenic [PMID 25304211]; CGP 52608 [PMID 28238834]; Delta(9)-tetrahydrocannabinol [PMID 29691375]; FR900359 [PMID 37730182]; Vincristine [PMID 23649840]; aflatoxin B1 [PMID 30157460]; all-trans-retinoic acid [PMID 33167477]; atrazine [PMID 22378314]; benzo[a]pyrene [PMID 26238291, 27901495, 30157460, 33278487]; benzo[e]pyrene [PMID 30157460]; bisphenol A [PMID 37567409]; caffeine [PMID 35688186]; carbamazepine [PMID 25979313]; coumarin [PMID 35688186]; cyclosporin A [PMID 25562108]; dorsomorphin [PMID 27188386]; formaldehyde [PMID 27664576]; hexadecanoic acid [PMID 28073184]; hydralazine [PMID 17183730]; hydrogen peroxide [PMID 20044591]; ivermectin [PMID 32959892]; melphalan [PMID 22363485]; methapyrilene [PMID 30157460].
MTA3 is affected by methylmercury chloride [PMID 28001369]; paracetamol [PMID 29067470, 33387578]; phenylmercury acetate [PMID 26272509, 27188386]; trichostatin A [PMID 24935251, 28542535]; valproic acid [PMID 17183730, 17292431, 17963808, 23179753, 24935251, 25979313 and 3 more].
MTA3 is in a complex with RORA.